Regulon: ArsR regulon
Organism: Desulfohalobium retbaense DSM 5692
Source: RegPrecise 3
Regulator type: Transcription factor
Regulation mode: repressor
Size: 3 genes in 2 operons
Method: comparative genomics reconstruction; positions are relative to the first gene's start codon
Biological process: Arsenic resistance
Effector: Arsenate
Regulator family: ArsR
Regulator locus tag: Dret_1784
Regulog: ArsR - Desulfovibrionales

Regulated operons:
Operon Dret_1783-Dret_1782
  Sites: ATTTGGCTTTTTGGGAAAAT at -49 (score 5.2); TTTTTGGGAAAATAGAAAAT at -42 (score 3.7)
  Dret_1783: permease
  Dret_1782: redox-active disulfide protein 2
Operon arsR
  Sites: ATTTGGTTACTTTGCCAAGT at -20 (score 5); ACTTTGCCAAGTATGCAAAC at -12 (score 4.2)
  arsR (Dret_1784): ArsR family transcriptional regulator
